LTF: pathway-derived functional interactions
Reactome functional interaction network. Organism: Homo sapiens.

LTF is acted on by [expression control] CEBPA, CEBPE, ESR1, ETS1, SP1.
LTF is functionally linked, without direction, to [same complex] CLU, EPPIN, SEMG1.